Pathway figure: Wnt signaling pathway-related ncRNAs in the regulation of EMT, apoptosis, stemness, and CRPC formation in prostate cancer
Paper: Unlocking the role of non-coding RNAs in prostate cancer progression: exploring the interplay with the Wnt signaling pathway. Tong Bu, et al. Front Pharmacol. 2023;14(20):1269233. PMC10565042, F4
Candidate Homo sapiens genes, from OCR of the figure and alias matching: NORAD, HOTAIRM1, LINC00689, SLC39A7, RAB11A, LEF1, CTNNB1, APC, LEF1-AS1, LINC01213, SNHG17, SFRP1, CD44, FZD2

Caption: Role of Wnt signaling pathway-related ncRNAs in the regulation of EMT, apoptosis, stemness, and CRPC formation in prostate cancer. This diagram illustrates the role of Wnt signaling pathway-related ncRNAs in the regulation of EMT, apoptosis, stemness, and CRPC formation in PCa. Blue represents the role of suppressing the Wnt signaling pathway. Red represents roles that facilitate the Wnt signaling pathway.
